Oxct1 (MGI:MGI:1914291)
GO-CAM causal activity model. Organism: Mus musculus.

Annotated activities:
- Oxct1 acts causally upstream of or within obsolete ketone body metabolic process [PMID 12534938]
- Oxct1 acts causally upstream of or within ketone body catabolic process [PMID 21209089]
- Oxct1 acts causally upstream of or within ketone catabolic process [PMID 21209089]
- Oxct1 has succinyl-CoA:3-oxo-acid CoA-transferase activity [PMID 12534938]
Other statements:
- Oxct1 (located in mitochondrion (part of brain)) [PMID 14651853]
- Oxct1 (located in mitochondrion (part of heart)) [PMID 14651853]
- Oxct1 (located in mitochondrion (part of liver)) [PMID 14651853]
- Oxct1 (located in mitochondrion (part of metanephros)) [PMID 14651853]
- Oxct1 (located in mitochondrion) [PMID 18614015]